RIE1 (SGD:S000003482)
Organism: Saccharomyces cerevisiae S288C
Type: Gene Ontology causal activity model

Annotated activities:
- RIE1 has mRNA binding [high throughput direct assay: PMID 23222640]
Other statements:
- RIE1 (located in cytoplasm) [high throughput direct assay: PMID 14562095]
- RIE1 (located in cytoplasmic stress granule) [direct assay: PMID 18981231]
- RIE1 (located in cytoplasmic stress granule) [high throughput direct assay: PMID 26777405]